Increase, Oxidative Stress leads to Liver Cancer
Key event relationship 1516, AOP-Wiki
Upstream event: Increase, Oxidative Stress
Downstream event: Liver Cancer

Part of:
- Cyp2E1 Activation Leading to Liver Cancer (AOP 220)

Description:
There are a variety of ways in which oxidative stress can lead indirectly to cancer. The main routes involve: (a) reactive oxygen species (ROS) that cause cytotoxicity, followed by regenerative proliferation leading to cancer; (b) ROS-induced DNA damage leading to mutations in cancer-driver genes and subsequently cancer; and (c) oncogenic effects of the up-regulation of NRF2. The focus of this iKER is on (b) and (c), as the details of (a) are mapped out elsewhere.

Biological plausibility:
Moderate.
The types of genotoxic oxidative DNA damage that may occur following exposure to ROS have been extensively reviewed previously (Dizdaroglu 2012, Dizdaroglu 2015). Briefly, ROS can react with nitrogenous bases to produce various adducts that may be converted into a mutation following DNA replication. Further, ROS can damage the sugar phosphate backbone of DNA leading to abasic sites and strand breaks. If DNA damage leads to mutations that increases the expression of oncogenes or decreases the expression of tumour suppressor or DNA damage repair genes, they will transform normal cells into malignant cells. It is generally thought that liver cancer results from an accumulation of mutations in key cancer-driving genes such as TP53 and CTNNB1 (Fujimoto, et al. 2016, Shibata and Aburatani 2014a) (http://atlasgeneticsoncology.org/Tumors/HepatoCarcinID5039.html).
In addition to DNA damage, at the molecular level, chronic activation of the Nrf2 oxidative stress response has been linked to promoting malignant transformation in pre-cancerous cells. Persistent Nrf2 activation results in the long-term up-regulation of antioxidant genes (which protect cancer cells that are known to have elevated ROS) and phase II metabolism genes (which facilitate the rapid metabolism of chemotherapeutics) (Kansanen, et al. 2013) providing a favourable environment for growth of pre-cancerous cells. The connection between chronically activated Nrf2 and cancer has been extensively studied and reviewed, most recently by Furfaro et al. (2016) and Karin and Dhar (2016). Further, Nrf2 control over cellular proliferation and differentiation has also been studied; reviewed most recently by Murakami and Motohashi (2015).

Empirical evidence:
Moderate.
Carcinogens that cause cancer by ‘cytotoxicity and regenerative proliferation’ are generally accepted to be indirectly genotoxic. The most plausible source of indirect genotoxicity for these compounds are ROS. The following examples involve chemicals that are known rodent and/or human carcinogens. These data demonstrate that exposure leads to oxidative DNA damage, which may cause mutations required for malignant transformation. Overall, a variety of lines of evidence support the relationship between oxidative stress with the development and progression of hepatocellular carcinoma in humans. For example, reduced superoxide dismutase 2 (an antioxidant gene) mRNA and protein expression is correlated with mortality of hepatitis B virus-associated hepatocellular carcinoma patients in a mutant p53-dependent manner (Wang, et al. 2016b). This decrease in expression is accompanied by decreased copy number of the gene in tumours, supporting a genetic basis for the molecular phenotype. Plasma protein carbonyl content (biomarker of oxidative stress) is significantly higher, whereas plasma TAC (biomarker of antioxidant capacity) is significantly lower in hepatitis B virus-associated HCC patients with than healthy controls (Poungpairoj, et al. 2015). Exposure of human HepG2 cells to 2-Amino-9H-pyrido[2,3-b]indole (AαC) leads to increased levels of ROS and 8-Hydroxydesoxyguanosin (8-OHdG), and decreased GSH/GSSG ratio (Zhang, et al. 2015). Subsequent investigations showed that the concentration of 8-OHdG was positively related to DNA damage measured by the comet assay, indicating a role for genotoxicity in cancer for this compound.
Furan is not directly genotoxic; any observed genotoxicity following furan exposure is thought to be due to ROS-induced DNA damage. Oxidative DNA adducts (8-oxo-dG) have been observed following a three month exposure to a high dose of furan (30 mkd) (Hickling, et al. 2010). These 8-oxo-dG adducts were observed together with high levels of Cyp2E1 expression (the potential source of the ROS), apoptosis, necrosis, and proliferation in rat livers. Male mice exposed to a carcinogenic dose of furan (8 mkd) presented with increased levels of 8-OHdG DNA adducts, which could be prevented through co-treatment with apigenin (Wang, et al. 2014); global gene expression analysis of mice exposed at 8 mkd have also been shown to have increased expression of the Nrf2 oxidative stress response pathway (Jackson, et al. 2014). Rats exposed to furan (0, 2, 4, 8, 12 and 16 mkd) presented with dose-dependent increases in oxidized nitrogenous bases and double strand breaks, which were repaired in a time-dependent manner and in conjunction with an increase in expression of DNA repair genes (Ding, et al. 2012). Increases in DNA oxidative lesions, and supporting evidence from measures of gene expression changes, occur at doses that are aligned with those causing liver cancer in the same rodent models (furan-dependent liver cancer occurs at 2 mkd and up in rats and 4 mkd in mice) (Moser, et al. 2009, NTP 1993). Further, they occur at earlier time points than the corresponding carcinogenesis.
By-products of lipid peroxidation (Malondialdehyde (MDA), 4-Hydroxynonenal (4-HNE)) react with DNA to form etheno-DNA adducts (particularly, εdA and εdC), these adducts have been observed in vitro and in human patients, and are correlated with hepatocarcinogenesis (Linhart, et al. 2014, Wang, et al. 2009, Winczura, et al. 2012). Male Wistar rats exposed for one month to 35% ethanol had abasic sites, Ogg1-sensitive sites, and increased expression of base excision repair (BER) genes in liver DNA; this ROS-dependent DNA damage occurs at earlier time points than the corresponding carcinogenesis.
Chloroform and carbon tetrachloride cause GSH depletion in human HepG2 cells, which leads to ROS and subsequent DNA strand breaks, 8-oxodeoxyguanosine (8-oxodG) DNA adducts, malondialde hydedeoxyguanosine (M1dG) DNA adducts, and lipid peroxidation (Beddowes, et al. 2003). Using cultured hepatocytes from female Wistar rats, the same study reported dose-dependent increases in glutathione depletion and lipid peroxidation (LPO) following treatment with chloroform (0, 0.8, 2.4, 4, 8, 20 mM; results reported 2 hours following exposure) or carbon tetrachloride (0, 0.25, 1, 4 mM; results reported 2 hours following exposure). Further, the chloroform-exposed cells had dose-dependent increases in M1dG adducts and DNA strand breakage; and the carbon tetrachloride-exposed cells had dose-dependent increases in M1dG adducts, DNA strand breaks, and 8-oxodG adducts. Dose concordance of chloroform was demonstrated and significant changes occurred at the following doses: LPO (4, 8, 20 mM), decreased cell viability (20 mM), GSH depletion (20 mM), COMET (8, 20 mM), M1dG levels (4, 8, 20 mM). Further, GSH depletion was measured over a 24 hour period and was significantly decreased at 4, 8 and 24 hours following exposure to chloroform. Similar results were reported for carbon tetrachloride; however the data was not shown. Significant changes were reported for: LPO (4mM mM), decreased cell viability (4 mM), COMET (1 and 4 mM), M1dG levels (1 and 4 mM), and 8-oxo-dG (4 mM) following exposure to carbon tetrachloride (Beddowes, et al. 2003). Carbon tetrachloride-dependent oxidative adducts have also been reported elsewhere (Takahashi, et al. 1998, Wacker, et al. 2001). These studies demonstrate that oxidative damage to DNA occurs before liver cancer.
The transcriptional actions of chronic Nrf2 activation provide a molecular environment that promotes malignant transformation (Furfaro, et al. 2016, Jaramillo and Zhang 2013, Xiang, et al. 2014). Most recently, this relationship was outlined in an award-winning article that was published in the journal Carcinogenesis: The 2016 Carcinogenesis Award Winners “Liver carcinogenesis: from naughty chemicals to soothing fat and the surprising role of NRF2” (Karin and Dhar 2016). Following the analysis of the empirical data, the authors conclude that NRF2 is required for hepatocellular carcinoma precursor cells (HcPC) to progress to become hepatocellular carcinoma cells; in fact, without NRF2 excess ROS accumulate and kill the HcPC cells. Importantly, sequencing of human hepatocellular carcinoma patients has demonstrated NRF2 activation (Schulze, et al. 2015, Shibata and Aburatani 2014b, Totoki, et al. 2014). Following furan exposure at carcinogenic doses (4, 8 mkd), the NRF2 oxidative stress pathway was the most highly implicated molecular pathway following microarray analysis of gene expression in mice exposed for three weeks (Jackson, et al. 2014), which demonstrates that the NRF2 oxidative stress pathway becomes active after chemical exposure and before the development of hepatocellular carcinoma. Further, the level of induction of the NRF2 pathway (i.e., the number of implicated genes) increased with dose, which demonstrates dose dependence of the response, which is concordant with the dose-dependent increases in hepatocellular adenoma and carcinoma. While the mechanistic details remain under investigation, there is clearly an important interplay between the two branches of this response (i.e., ROS-dependent mutations and the NRF2 oxidative stress response).

Uncertainties and inconsistencies:
Not all agents that cause ROS in the liver cause liver cancer. Thus, there are additional modulating factors that must be considered when determining whether a ROS-producing chemical will cause liver cancer.
Overall, ROS-dependent DNA damage causing harmful mutations is known to occur. However, the specific mechanism and the quantitative relationships by which these mutations promote malignant transformation are incompletely understood.
Increase in NRF2 expression is associated with occurrence and recurrence of hepatocellular carcinoma; however, the mechanism is incompletely understood.

Quantitative understanding:
Unable to determine.

References:
Beddowes, E.J., Faux, S.P., Chipman, J.K., 2003. Chloroform, carbon tetrachloride and glutathione depletion induce secondary genotoxicity in liver cells via oxidative stress. Toxicology 187, 101-115.
Ding, W., Petibone, D.M., Latendresse, J.R., Pearce, M.G., Muskhelishvili, L., White, G.A., Chang, C.-., Mittelstaedt, R.A., Shaddock, J.G., McDaniel, L.P., Doerge, D.R., Morris, S.M., Bishop, M.E., Manjanatha, M.G., Aidoo, A., Heflich, R.H., 2012. In vivo genotoxicity of furan in F344 rats at cancer bioassay doses. Toxicol. Appl. Pharmacol. 261, 164-171.
Dizdaroglu, M., 2015. Oxidatively induced DNA damage and its repair in cancer. Mutat. Res. Rev. Mutat. Res. 763, 212-245.
Dizdaroglu, M., 2012. Oxidatively induced DNA damage: mechanisms, repair and disease. Cancer Lett. 327, 26-47.
Fujimoto, A., Furuta, M., Totoki, Y., Tsunoda, T., Kato, M., Shiraishi, Y., Tanaka, H., Taniguchi, H., Kawakami, Y., Ueno, M., Gotoh, K., Ariizumi, S., Wardell, C.P., Hayami, S., Nakamura, T., Aikata, H., Arihiro, K., Boroevich, K.A., Abe, T., Nakano, K., Maejima, K., Sasaki-Oku, A., Ohsawa, A., Shibuya, T., Nakamura, H., Hama, N., Hosoda, F., Arai, Y., Ohashi, S., Urushidate, T., Nagae, G., Yamamoto, S., Ueda, H., Tatsuno, K., Ojima, H., Hiraoka, N., Okusaka, T., Kubo, M., Marubashi, S., Yamada, T., Hirano, S., Yamamoto, M., Ohdan, H., Shimada, K., Ishikawa, O., Yamaue, H., Chayama, K., Miyano, S., Aburatani, H., Shibata, T., Nakagawa, H., 2016. Whole-genome mutational landscape and characterization of noncoding and structural mutations in liver cancer. Nat. Genet. 48, 500-509.
Furfaro, A.L., Traverso, N., Domenicotti, C., Piras, S., Moretta, L., Marinari, U.M., Pronzato, M.A., Nitti, M., 2016. The Nrf2/HO-1 Axis in Cancer Cell Growth and Chemoresistance. Oxid Med. Cell. Longev 2016, 1958174.
Hickling, K.C., Hitchcock, J.M., Oreffo, V., Mally, A., Hammond, T.G., Evans, J.G., Chipman, J.K., 2010. Evidence of oxidative stress and associated DNA damage, increased proliferative drive, and altered gene expression in rat liver produced by the cholangiocarcinogenic agent Furan. Toxicol. Pathol. 38, 230-243.
Jackson, A.F., Williams, A., Recio, L., Waters, M.D., Lambert, I.B., Yauk, C.L., 2014. Case study on the utility of hepatic global gene expression profiling in the risk assessment of the carcinogen furan. Toxicol. Appl. Pharmacol. 274, 63-77.
Jaramillo, M.C., Zhang, D.D., 2013. The emerging role of the Nrf2-Keap1 signaling pathway in cancer. Genes Dev. 27, 2179-2191.
Kansanen, E., Kuosmanen, S.M., Leinonen, H., Levonen, A.L., 2013. The Keap1-Nrf2 pathway: Mechanisms of activation and dysregulation in cancer. Redox Biol. 1, 45-49.
Karin, M., Dhar, D., 2016. Liver carcinogenesis: from naughty chemicals to soothing fat and the surprising role of NRF2. Carcinogenesis 37, 541-546.
Linhart, K., Bartsch, H., Seitz, H.K., 2014. The role of reactive oxygen species (ROS) and cytochrome P-450 2E1 in the generation of carcinogenic etheno-DNA adducts. Redox Biol. 3, 56-62.
Moser, G.J., Foley, J., Burnett, M., Goldsworthy, T.L., Maronpot, R., 2009. Furan-induced dose–response relationships for liver cytotoxicity, cell proliferation, and tumorigenicity (furan-induced liver tumorigenicity). Experimental and Toxicologic Pathology 61, 101-111.
Murakami, S., Motohashi, H., 2015. Roles of Nrf2 in cell proliferation and differentiation. Free Radic. Biol. Med. 88, 168-178.
Poungpairoj, P., Whongsiri, P., Suwannasin, S., Khlaiphuengsin, A., Tangkijvanich, P., Boonla, C., 2015. Increased Oxidative Stress and RUNX3 Hypermethylation in Patients with Hepatitis B Virus-Associated Hepatocellular Carcinoma (HCC) and Induction of RUNX3 Hypermethylation by Reactive Oxygen Species in HCC Cells. Asian Pac. J. Cancer. Prev. 16, 5343-5348.
Schulze, K., Imbeaud, S., Letouze, E., Alexandrov, L.B., Calderaro, J., Rebouissou, S., Couchy, G., Meiller, C., Shinde, J., Soysouvanh, F., Calatayud, A.L., Pinyol, R., Pelletier, L., Balabaud, C., Laurent, A., Blanc, J.F., Mazzaferro, V., Calvo, F., Villanueva, A., Nault, J.C., Bioulac-Sage, P., Stratton, M.R., Llovet, J.M., Zucman-Rossi, J., 2015. Exome sequencing of hepatocellular carcinomas identifies new mutational signatures and potential therapeutic targets. Nat. Genet. 47, 505-511.
Takahashi, S., Hirose, M., Tamano, S., Ozaki, M., Orita, S., Ito, T., Takeuchi, M., Ochi, H., Fukada, S., Kasai, H., Shirai, T., 1998. Immunohistochemical detection of 8-hydroxy-2'-deoxyguanosine in paraffin-embedded sections of rat liver after carbon tetrachloride treatment. Toxicol. Pathol. 26, 247-252.
Totoki, Y., Tatsuno, K., Covington, K.R., Ueda, H., Creighton, C.J., Kato, M., Tsuji, S., Donehower, L.A., Slagle, B.L., Nakamura, H., Yamamoto, S., Shinbrot, E., Hama, N., Lehmkuhl, M., Hosoda, F., Arai, Y., Walker, K., Dahdouli, M., Gotoh, K., Nagae, G., Gingras, M.C., Muzny, D.M., Ojima, H., Shimada, K., Midorikawa, Y., Goss, J.A., Cotton, R., Hayashi, A., Shibahara, J., Ishikawa, S., Guiteau, J., Tanaka, M., Urushidate, T., Ohashi, S., Okada, N., Doddapaneni, H., Wang, M., Zhu, Y., Dinh, H., Okusaka, T., Kokudo, N., Kosuge, T., Takayama, T., Fukayama, M., Gibbs, R.A., Wheeler, D.A., Aburatani, H., Shibata, T., 2014. Trans-ancestry mutational landscape of hepatocellular carcinoma genomes. Nat. Genet. 46, 1267-1273.
Wacker, M., Wanek, P., Eder, E., 2001. Detection of 1,N2-propanodeoxyguanosine adducts of trans-4-hydroxy-2-nonenal after gavage of trans-4-hydroxy-2-nonenal or induction of lipid peroxidation with carbon tetrachloride in F344 rats. Chem. Biol. Interact. 137, 269-283.
Wang, E., Chen, F., Hu, X., Yuan, Y., 2014. Protective effects of apigenin against furan-induced toxicity in mice. Food Funct. 5, 1804-1812.
Wang, Y., Millonig, G., Nair, J., Patsenker, E., Stickel, F., Mueller, S., Bartsch, H., Seitz, H.K., 2009. Ethanol-induced cytochrome P4502E1 causes carcinogenic etheno-DNA lesions in alcoholic liver disease. Hepatology 50, 453-461.
Winczura, A., Zdzalik, D., Tudek, B., 2012. Damage of DNA and proteins by major lipid peroxidation products in genome stability. Free Radic. Res. 46, 442-459.
Xiang, M., Namani, A., Wu, S., Wang, X., 2014. Nrf2: Bane or blessing in cancer? J. Cancer Res. Clin. Oncol. 140, 1251-1259.
Zhang, T.T., Zhao, G., Li, X., Xie, F.W., Liu, H.M., Xie, J.P., 2015. Genotoxic and oxidative stress effects of 2-amino-9H-pyrido[2,3-b]indole in human hepatoma G2 (HepG2) and human lung alveolar epithelial (A549) cells. Toxicol. Mech. Methods 25, 212-222.